caffeic acid
Homo sapiens, Comparative Toxicogenomics Database, MeSH C040048

Caffeic acid results in decreased activity of protein:
- UGT1A1, UGT1A10, UGT1A3, UGT1A6, UGT1A7, UGT1A8, UGT1A9, UGT2B15, UGT2B17, UGT2B4, UGT2B7 (PMID 35868516)
- G6PD, PGD (PMID 25130191)
- MAOA, MAOB (PMID 27270453)
- ALOX15 (PMID 11406566)
- HLCS (PMID 26303405)
- MPO (PMID 24060682)

Caffeic acid results in increased expression of mRNA:
- SLC2A2, SLC5A1 (PMID 33493636)
- NDP (PMID 19442820)
- NOS3 (PMID 15740983)

Caffeic acid results in increased expression of protein:
- GLS (PMID 28576465)

Caffeic acid affects the expression of protein:
- TP53 (PMID 11522280)

Interactions in context:
- caffeic acid results in increased phosphorylation of and results in decreased activity of ACACA protein (PMID 28576465)
- [Metformin co-treated with caffeic acid] results in decreased expression of ACLY protein (PMID 28576465)
- caffeic acid inhibits the reaction [N-(2-cyclohexyloxy-4-nitrophenyl)methanesulfonamide results in increased activity of ALOX15 protein] (PMID 10904086)
- [caffeic acid results in decreased activity of ALOX15 protein] inhibits the reaction [Vorinostat results in increased activity of CASP3 protein] (PMID 15574791)
- [caffeic acid results in decreased activity of ALOX15 protein] which results in decreased chemical synthesis of 13-hydroxy-9,11-octadecadienoic acid (PMID 11406566)
- [caffeic acid results in decreased activity of ALOX15 protein] which results in increased abundance of 13-hydroxy-9,11-octadecadienoic acid (PMID 15574791)
- caffeic acid promotes the reaction [Thapsigargin results in decreased expression of ATP6V0D2 mRNA] (PMID 19442820)
- [Thapsigargin co-treated with caffeic acid] results in increased expression of CDC20 mRNA (PMID 19442820)
- caffeic acid promotes the reaction [Thapsigargin results in increased expression of CDK2 mRNA] (PMID 19442820)
- COMT protein results in increased methylation of caffeic acid (PMID 11160877)
- caffeic acid promotes the reaction [Thapsigargin results in decreased expression of CTF1 mRNA] (PMID 19442820)
- caffeic acid promotes the reaction [Thapsigargin results in decreased expression of CXCL2 mRNA] (PMID 19442820)
- caffeic acid inhibits the reaction [Lipopolysaccharides results in increased expression of CXCL8 mRNA] (PMID 17636245)
- caffeic acid inhibits the reaction [Lipopolysaccharides results in increased expression of CXCL8 protein] (PMID 17636245)
- caffeic acid promotes the reaction [Thapsigargin results in decreased expression of DAP mRNA] (PMID 19442820)
- caffeic acid promotes the reaction [Thapsigargin results in decreased expression of DNAJB11 mRNA] (PMID 19442820)
- caffeic acid promotes the reaction [Thapsigargin results in increased expression of DPYSL4 mRNA] (PMID 19442820)
- caffeic acid affects the reaction [Acetaminophen results in increased expression of and affects the localization of EGR1 protein] (PMID 27720869)
- caffeic acid inhibits the reaction [Acetaminophen results in increased expression of EGR1 mRNA] (PMID 27720869)
- caffeic acid promotes the reaction [Thapsigargin results in decreased expression of ELMO2 mRNA] (PMID 19442820)
- caffeic acid promotes the reaction [Thapsigargin results in increased expression of ERF mRNA] (PMID 19442820)
- [Metformin co-treated with caffeic acid] results in decreased expression of FASN protein (PMID 28576465)
- caffeic acid promotes the reaction [Thapsigargin results in decreased expression of FLRT2 mRNA] (PMID 19442820)
- caffeic acid promotes the reaction [Thapsigargin results in decreased expression of FLT4 mRNA] (PMID 19442820)
- caffeic acid inhibits the reaction [Acetaminophen results in increased expression of GADD45A mRNA] (PMID 27720869)
- caffeic acid inhibits the reaction [Acetaminophen results in increased expression of GADD45A protein] (PMID 27720869)
- caffeic acid promotes the reaction [Thapsigargin results in decreased expression of GSR mRNA] (PMID 19442820)
- caffeic acid promotes the reaction [Thapsigargin results in decreased expression of HSP90B1 mRNA] (PMID 19442820)
- caffeic acid promotes the reaction [Thapsigargin results in increased expression of HSPE1 mRNA] (PMID 19442820)
- caffeic acid promotes the reaction [Thapsigargin results in decreased expression of IL21R mRNA] (PMID 19442820)
- caffeic acid inhibits the reaction [Bleomycin results in increased secretion of IL6 protein] (PMID 28299617)
- [Thapsigargin co-treated with caffeic acid] results in increased expression of KIF15 mRNA (PMID 19442820)
- caffeic acid promotes the reaction [Thapsigargin results in increased expression of KIF20B mRNA] (PMID 19442820)
- caffeic acid inhibits the reaction [Thapsigargin results in increased expression of KIF2C mRNA] (PMID 19442820)
- [Thapsigargin co-treated with caffeic acid] results in decreased expression of MAP2K5 mRNA (PMID 19442820)
- caffeic acid inhibits the reaction [Acetaminophen results in increased phosphorylation of MAPK1 protein] (PMID 27720869)
- caffeic acid inhibits the reaction [Acetaminophen results in increased phosphorylation of MAPK3 protein] (PMID 27720869)
- caffeic acid promotes the reaction [Thapsigargin results in decreased expression of MFN1 mRNA] (PMID 19442820)
- caffeic acid promotes the reaction [Thapsigargin results in decreased expression of MRPL45 mRNA] (PMID 19442820)
- caffeic acid promotes the reaction [Thapsigargin results in decreased expression of MRRF mRNA] (PMID 19442820)
- caffeic acid promotes the reaction [Thapsigargin results in decreased expression of PDCD10 mRNA] (PMID 19442820)
- [Thapsigargin co-treated with caffeic acid] results in increased expression of PLK1 mRNA (PMID 19442820)
- caffeic acid promotes the reaction [Thapsigargin results in increased expression of PLK4 mRNA] (PMID 19442820)
- caffeic acid promotes the reaction [Thapsigargin results in decreased expression of PRDX5 mRNA] (PMID 19442820)
- caffeic acid promotes the reaction [Thapsigargin results in decreased expression of PTGS2 mRNA] (PMID 19442820)
- caffeic acid promotes the reaction [Thapsigargin results in decreased expression of PTX3 mRNA] (PMID 19442820)
- caffeic acid inhibits the reaction [Acetaminophen results in increased phosphorylation of RAF1 protein] (PMID 27720869)
- [Metformin co-treated with caffeic acid] results in decreased expression of SCD1 protein (PMID 28576465)
- caffeic acid promotes the reaction [Thapsigargin results in decreased expression of SFXN4 mRNA] (PMID 19442820)
- caffeic acid inhibits the reaction [SNCA protein binds to SNCA protein] (PMID 20150427)
- [Metformin co-treated with caffeic acid] results in decreased expression of SREBF1 protein (PMID 28576465)
- [Thapsigargin co-treated with caffeic acid] results in decreased expression of STK32A mRNA (PMID 19442820)
- SULT1A1 protein results in increased sulfation of caffeic acid (PMID 17433394)
- SULT1A2 protein results in increased sulfation of caffeic acid (PMID 17433394)
- SULT1A3 protein results in increased sulfation of caffeic acid (PMID 17433394)
- SULT1C2 protein results in increased sulfation of caffeic acid (PMID 17433394)
- caffeic acid promotes the reaction [Thapsigargin results in decreased expression of TP53 mRNA] (PMID 19442820)
- TYR protein results in increased oxidation of caffeic acid (PMID 20685355)
- [TYR protein results in increased oxidation of caffeic acid] which results in decreased abundance of Glutathione (PMID 20685355)
- caffeic acid promotes the reaction [Thapsigargin results in increased expression of UBE2C mRNA] (PMID 19442820)
- UGT1A10 protein results in increased glucuronidation of caffeic acid (PMID 15117964)
- UGT1A3 protein results in increased glucuronidation of caffeic acid (PMID 15117964)
- UGT1A7 protein results in increased glucuronidation of caffeic acid (PMID 15117964)
- UGT1A8 protein results in increased glucuronidation of caffeic acid (PMID 15117964)

Effects on cell and tissue processes:
- caffeic acid results in increased activation of protein kinase activity, in Cervix Uteri, Epithelial Cells, Cell Line, Tumor (PMID 28576465)
- [caffeic acid results in increased activation of protein kinase activity] which results in increased AMP-activated protein kinase activity, in Cervix Uteri, Epithelial Cells, Cell Line, Tumor (PMID 28576465)
- [caffeic acid results in decreased activity of ALOX15 protein] inhibits the reaction [Vorinostat results in increased apoptotic DNA fragmentation], in Caco-2 Cells (PMID 15574791)
- [caffeic acid results in decreased activity of ALOX15 protein] inhibits the reaction [Vorinostat results in increased apoptotic process], in Caco-2 Cells (PMID 15574791)
- caffeic acid results in increased apoptotic process, in Leukocytes, Cell Line, Tumor (PMID 9252655)
- caffeic acid inhibits the reaction [Acetaminophen results in increased cell death], in Hepatocytes, Cell Line, Transformed (PMID 27720869)
- caffeic acid inhibits the reaction [Acetaminophen results in increased cell death], in Hep G2 Cells (PMID 27720869)
- caffeic acid inhibits the reaction [N-acetyl-4-benzoquinoneimine results in increased cell death], in Hepatocytes, Cell Line, Transformed (PMID 27720869)
- caffeic acid inhibits the reaction [N-acetyl-4-benzoquinoneimine results in increased cell death], in Hep G2 Cells (PMID 27720869)
- caffeic acid inhibits the reaction [tert-Butylhydroperoxide results in increased cell death], in U937 Cells (PMID 9870564)
- [caffeic acid results in decreased activity of ALOX15 protein] inhibits the reaction [Vorinostat results in increased cell differentiation], in Caco-2 Cells (PMID 15574791)
- caffeic acid inhibits the reaction [Acetaminophen results in decreased cell population proliferation], in Hepatocytes, Cell Line, Transformed (PMID 27720869)
- caffeic acid inhibits the reaction [Acetaminophen results in decreased cell population proliferation], in Hep G2 Cells (PMID 27720869)
- caffeic acid inhibits the reaction [N-acetyl-4-benzoquinoneimine results in decreased cell population proliferation], in Hepatocytes, Cell Line, Transformed (PMID 27720869)
- caffeic acid inhibits the reaction [N-acetyl-4-benzoquinoneimine results in decreased cell population proliferation], in Hep G2 Cells (PMID 27720869)
- caffeic acid results in increased cell population proliferation, in U937 Cells (PMID 9870564)
- [Cadmium affects cellular metabolic process] which affects the abundance of caffeic acid, in Granulosa Cells, Cell Line, Tumor (PMID 38290317)
- caffeic acid inhibits the reaction [tert-Butylhydroperoxide results in decreased cellular metabolic process], in Endothelial Cells, Cell Line, Transformed (PMID 38272317)
- caffeic acid inhibits the reaction [Snake Venoms results in increased cellular response to DNA damage stimulus], in Blood, Leukocytes (PMID 31714652)
- caffeic acid results in increased glucose import, in Caco-2 Cells (PMID 33493636)
- caffeic acid inhibits the reaction [[Arachidonic Acid co-treated with Iron] results in increased glutathione metabolic process], in Hep G2 Cells (PMID 30626086)
- caffeic acid inhibits the reaction [[[Arachidonic Acid co-treated with Iron] results in increased glutathione metabolic process] which results in decreased abundance of Glutathione], in Hep G2 Cells (PMID 30626086)
- caffeic acid inhibits the reaction [tert-Butylhydroperoxide results in increased membrane lipid catabolic process], in U937 Cells (PMID 9870564)
- caffeic acid inhibits the reaction [[Arachidonic Acid co-treated with Iron] results in increased negative regulation of cell population proliferation], in Hep G2 Cells (PMID 30626086)
- caffeic acid results in increased positive regulation of apoptotic process, in Cervix Uteri, Epithelial Cells, Cell Line, Tumor (PMID 28576465)
- caffeic acid promotes the reaction [[Metformin co-treated with Cisplatin] results in decreased positive regulation of cell population proliferation], in Cervix Uteri, Epithelial Cells, Cell Line, Tumor (PMID 28576465)
- caffeic acid promotes the reaction [Metformin results in decreased positive regulation of cell population proliferation], in Cervix Uteri, Epithelial Cells, Cell Line, Tumor (PMID 28576465)
- caffeic acid results in decreased positive regulation of cell population proliferation, in Cervix Uteri, Epithelial Cells, Cell Line, Tumor (PMID 28576465)
- caffeic acid results in decreased positive regulation of glucose catabolic process to lactate via pyruvate, in Cervix Uteri, Epithelial Cells, Cell Line, Tumor (PMID 28576465)
- caffeic acid results in decreased positive regulation of glucose catabolic process to lactate via pyruvate, in Fibroblasts, Cells, Cultured (PMID 28576465)
- [caffeic acid co-treated with Cisplatin] promotes the reaction [Metformin results in decreased positive regulation of mitotic cell cycle], in Cervix Uteri, Epithelial Cells, Cell Line, Tumor (PMID 28576465)
- [caffeic acid co-treated with Cisplatin] results in decreased positive regulation of mitotic cell cycle, in Cervix Uteri, Epithelial Cells, Cell Line, Tumor (PMID 28576465)
- Cisplatin promotes the reaction [[Metformin co-treated with caffeic acid] results in decreased positive regulation of mitotic cell cycle], in Cervix Uteri, Epithelial Cells, Cell Line, Tumor (PMID 28576465)
- [Metformin co-treated with caffeic acid co-treated with Cisplatin] results in decreased positive regulation of mitotic cell cycle, in Cervix Uteri, Epithelial Cells, Cell Line, Tumor (PMID 28576465)
- [Metformin co-treated with caffeic acid] promotes the reaction [Cisplatin results in decreased positive regulation of mitotic cell cycle], in Cervix Uteri, Epithelial Cells, Cell Line, Tumor (PMID 28576465)
- [Metformin co-treated with caffeic acid] results in decreased positive regulation of mitotic cell cycle, in Cervix Uteri, Epithelial Cells, Cell Line, Tumor (PMID 28576465)
- [[Metformin co-treated with Cisplatin] results in increased susceptibility to caffeic acid] which results in decreased positive regulation of mitotic cell cycle, in Cervix Uteri, Epithelial Cells, Cell Line, Tumor (PMID 28576465)
- Metformin promotes the reaction [[caffeic acid co-treated with Cisplatin] results in decreased positive regulation of mitotic cell cycle], in Cervix Uteri, Epithelial Cells, Cell Line, Tumor (PMID 28576465)
- caffeic acid inhibits the reaction [[Arachidonic Acid co-treated with Iron] results in increased positive regulation of reactive oxygen species biosynthetic process], in Hep G2 Cells (PMID 30626086)
- caffeic acid results in increased positive regulation of reactive oxygen species biosynthetic process, in Cervix Uteri, Epithelial Cells, Cell Line, Tumor (PMID 28576465)
- caffeic acid inhibits the reaction [Tetradecanoylphorbol Acetate results in increased reactive oxygen species biosynthetic process], in Endothelial Cells (PMID 10865939)
- caffeic acid results in increased response to antineoplastic agent, in Cervix Uteri, Epithelial Cells, Cell Line, Tumor (PMID 28576465)
- [caffeic acid results in increased response to antineoplastic agent] which results in increased susceptibility to Cisplatin, in Cervix Uteri, Epithelial Cells, Cell Line, Tumor (PMID 28576465)
- caffeic acid inhibits the reaction [tert-Butylhydroperoxide results in increased response to oxidative stress], in U937 Cells (PMID 9870564)
